Organism: Homo sapiens

Regulation collected from pathway and interaction resources:
AR (Androgen receptor) regulates transcription of [this gene product] [HTRIdb; PMID 20610535]

Target: C5orf63
Identifier: A6NC05
Protein name: Glutaredoxin-like protein C5orf63